Cimap2 (MGI:MGI:2681853)
GO-CAM causal activity model. Organism: Mus musculus.

Annotated activities:
- Cimap2 has mitochondrial ribosome binding [direct assay: PMID 25883318]
- Cimap2 acts causally upstream of or within positive regulation of oxidative phosphorylation [genetic interaction: PMID 25883318]
- Cimap2 acts causally upstream of or within positive regulation of cell population proliferation [genetic interaction: PMID 25883318]
- Cimap2 has protein binding; input Gadd45gip1 [physical interaction: PMID 25883318]
Other statements:
- Cimap2 (located in mitochondrion) [direct assay: PMID 25883318]